Relations of Homo sapiens SASS6 in Comparative Toxicogenomics Database, through Pathway Commons
Pathway Commons computed the links between genes from records about chemicals. Many just mean that two genes share a chemical or a treatment in the cited papers.

SASS6 has its expression controlled by PPARA [PMID 19710929].
SASS6 has its state changed by AQP7 [PMID 11972053, 32406909]; AQP9 [PMID 11972053, 19341753, 32406909]; AS3MT [PMID 28537708, 32406909]; CTSL [PMID 23968587, 32406909]; GSTO1 [PMID 16930657, 32406909]; PNP [PMID 12928150, 19248796, 32406909]; SLCO1B1 [PMID 16479312, 32406909].
SASS6 is affected by (-)-epigallocatechin 3-gallate [PMID 22079256]; 17beta-estradiol [PMID 36384894]; 2,3,7,8-tetrachlorodibenzodioxine [PMID 20106945, 21632981]; CGP 52608 [PMID 28238834]; aflatoxin B1 [PMID 20106945]; all-trans-retinoic acid [PMID 33167477]; aristolochic acid A [PMID 33212167]; arsenite(3-) [PMID 32406909]; benzo[a]pyrene diol epoxide I [PMID 19150397, 20382639]; bisphenol A [PMID 17706920, 25181051, 29275510, 30980863, 32156529, 36384894]; butanal [PMID 26079696]; cadmium dichloride [PMID 26472689, 33453195]; calcitriol [PMID 21592394]; cisplatin [PMID 27392435]; copper(II) oxide [PMID 22077320]; dicrotophos [PMID 28302478]; diethylstilbestrol [PMID 36384894]; dioxygen [PMID 26516004]; formaldehyde [PMID 20655997]; leflunomide [PMID 28988120]; paracetamol [PMID 22230336, 29067470, 33387578]; pirinixic acid [PMID 19710929]; potassium chromate [PMID 22079256]; quercetin [PMID 21632981]; sodium dodecyl sulfate [PMID 31734321].
SASS6 is affected by testosterone [PMID 21592394]; urethane [PMID 28818685]; valproic acid [PMID 21427059, 23179753, 29154799].
SASS6 is in a complex with G3BP1; RORA.